# 2-oxoglutarate/2-oxoacid ferredoxin oxidoreductase subunit alpha
KEGG ortholog K00174
Symbol: korA, oorA, oforA
EC: 1.2.7.3, 1.2.7.11

[Reactions catalysed]
2 Reduced ferredoxin + Acetyl-CoA + CO2 + 2 H+ <=> 2 Oxidized ferredoxin + Pyruvate + CoA (R01196)
2 Reduced ferredoxin + Succinyl-CoA + CO2 + 2 H+ <=> 2 Oxidized ferredoxin + 2-Oxoglutarate + CoA (R01197)

[Pathways]
Glycolysis / Gluconeogenesis (map00010)
Citrate cycle (TCA cycle) (map00020)
Pyruvate metabolism (map00620)
Butanoate metabolism (map00650)
Carbon fixation pathways in prokaryotes (map00720)
Metabolic pathways (map01100)
Biosynthesis of secondary metabolites (map01110)
Microbial metabolism in diverse environments (map01120)
Carbon metabolism (map01200)
2-Oxocarboxylic acid metabolism (map01210)

[Modules]
Citrate cycle (TCA cycle, Krebs cycle) (M00009)
Citrate cycle, second carbon oxidation, 2-oxoglutarate => oxaloacetate (M00011)
Reductive citrate cycle (Arnon-Buchanan cycle) (M00173)
Incomplete reductive citrate cycle, acetyl-CoA => oxoglutarate (M00620)

[Functional classification]
Enzymes > 1. Oxidoreductases > 1.2  Acting on the aldehyde or oxo group of donors > 1.2.7  With an iron-sulfur protein as acceptor > 1.2.7.3  2-oxoglutarate synthase
Enzymes > 1. Oxidoreductases > 1.2  Acting on the aldehyde or oxo group of donors > 1.2.7  With an iron-sulfur protein as acceptor > 1.2.7.11  2-oxoacid oxidoreductase (ferredoxin)
Enzymes of 2-oxocarboxylic acid metabolism [br01601.html] > 2-Oxoacid oxidizing enzymes

[Genes in model organisms]
Mycobacterium tuberculosis H37Rv: Rv2455c

[Cross-references]
COG: COG0674 COG1014
GO: 0047553

[References]
Tersteegen A et al. Structures and functions of four anabolic 2-oxoacid oxidoreductases in Methanobacterium thermoautotrophicum. Eur J Biochem 244:862-8 (1997) PMID:9108258
Hughes NJ et al. Helicobacter pylori porCDAB and oorDABC genes encode distinct pyruvate:flavodoxin and 2-oxoglutarate:acceptor oxidoreductases which mediate electron transport to NADP. J Bacteriol 180:1119-28 (1998) PMID:9495749
Yun NR et al. The genes for anabolic 2-oxoglutarate: ferredoxin oxidoreductase from Hydrogenobacter thermophilus TK-6. Biochem Biophys Res Commun 282:589-94 (2001) doi:10.1006/bbrc.2001.4542
Nishizawa Y et al. Gene expression and characterization of two 2-oxoacid:ferredoxin oxidoreductases from Aeropyrum pernix K1. FEBS Lett 579:2319-22 (2005) doi:10.1016/j.febslet.2004.11.117
Zhang Q et al. 2-oxoacid:ferredoxin oxidoreductase from the thermoacidophilic archaeon, Sulfolobus sp. strain 7. J Biochem 120:587-99 (1996) PMID:8902625
